Role of the inflammasome complex in modulating immune responses in a Toxoplasma gondii infection
Insight Into Inflammasome Signaling: Implications for Toxoplasma gondii Infection. Yang Wang, et al. Front Immunol. 2020;11:583193. PMC7772217, F3

Role of the inflammasome complex in modulating immune responses in a Toxoplasma gondii infection. (A) T. gondii-mediated NLRP1 inflammasome activation in Lewis rat bone-marrow-derived macrophages (BMDMs), subsequently leads to the generation of the biologically active IL-1β and IL-18 cytokines and cell pyroptosis. T. gondii dense granule proteins GRA35, GRA42, and GRA43 are involved in NLRP1 inflammasome activation. In murine cells, multiple mechanisms including potassium K+ efflux, ATP, reactive oxygen species (ROS), and CASP11 are involved in NLRP3 activation in a T. gondii infection. Furthermore, NLRP1b is activated in parasitic infections, albeit through unclear mechanisms. (B) T. gondii infection activates both NLRP1 and NLRP3 inflammasomes in human monocytic cells. T. gondii induces a Syk-CARD9/MALT-1-NF-κB signaling pathway and activates the NLRP3 inflammasome for IL-1β release, and GRA15 directly activates NF-κB. Recent studies have reported that in human macrophages, IFN-γ impels guanylate binding protein 1 (GBP1) to mediate cell apoptosis via the absent in melanoma (AIM2) inflammasome, ASC, and caspase-8 in a T. gondii infection.

Automatic matches of the figure's words to Homo sapiens gene names (unchecked): NLRP3, NLRP1, CASP1, MICE, GBP1, SYK, CARD9, MALT1, CASP8
